RHEA:76127: 3',5'-cyclic AMP(out) + a dicarboxylate(in) = 3',5'-cyclic AMP(in) + a dicarboxylate(out)

Left side:
- 3',5'-cyclic AMP [3',5'-cyclic AMP(1−)] (outside): CHEBI:58165; formula C10H11N5O6P, charge -1; SMILES Nc1ncnc2c1ncn2[C@@H]1O[C@@H]2COP(=O)([O-])O[C@H]2[C@H]1O
- a dicarboxylate [dicarboxylic acid dianion] (inside): CHEBI:28965; formula C2O4R, charge -2; SMILES O=C([O-])*C(=O)[O-]
Right side:
- 3',5'-cyclic AMP [3',5'-cyclic AMP(1−)] (inside): CHEBI:58165; formula C10H11N5O6P, charge -1; SMILES Nc1ncnc2c1ncn2[C@@H]1O[C@@H]2COP(=O)([O-])O[C@H]2[C@H]1O
- a dicarboxylate [dicarboxylic acid dianion] (outside): CHEBI:28965; formula C2O4R, charge -2; SMILES O=C([O-])*C(=O)[O-]
Reaction SMILES (left to right): NC1=C2N=CN([C@@H]3O[C@@H]4COP(=O)([O-])O[C@H]4[C@H]3O)C2=NC=N1.O=C([O-])*C(=O)[O-]>>NC1=C2N=CN([C@@H]3O[C@@H]4COP(=O)([O-])O[C@H]4[C@H]3O)C2=NC=N1.O=C([O-])*C(=O)[O-]
Status: approved, transport across a membrane, chemically balanced.

Enzymes curated in Swiss-Prot (7 proteins, 7 organisms):
- Rattus norvegicus (Rat): Slc22a6, Solute carrier family 22 member 6 (O35956; experimental; PMID:9228014)
- Bos taurus (Bovine): SLC22A6, Solute carrier family 22 member 6 (Q864Z3; by similarity)
- Homo sapiens (Human): SLC22A6, Solute carrier family 22 member 6 (Q4U2R8; by similarity)
- Macaca fascicularis (Crab-eating macaque) (Cynomolgus monkey): SLC22A6, Solute carrier family 22 member 6 (Q4W8A3; by similarity)
- Mus musculus (Mouse): Slc22a6, Solute carrier family 22 member 6 (Q8VC69; by similarity)
- Oryctolagus cuniculus (Rabbit): SLC22A6, Solute carrier family 22 member 6 (Q9TSY7; by similarity)
- Sus scrofa (Pig): SLC22A6, Solute carrier family 22 member 6 (Q8MK48; by similarity)

Literature: PMID:9228014
